PRT1 (SGD:S000005888)
Organism: Saccharomyces cerevisiae S288C
Type: Gene Ontology causal activity model

Annotated activities:
- PRT1 acts in translational initiation [direct assay: PMID 9671501]
- PRT1 acts in cytoplasmic translational initiation [direct assay: PMID 7798228]
- PRT1 has translation initiation factor activity [direct assay: PMID 9671501]
Other statements:
- PRT1 (located in cytoplasmic stress granule) [direct assay: PMID 19470581]
- PRT1 (located in cytoplasmic stress granule) [high throughput direct assay: PMID 26777405]
- PRT1 (part of eukaryotic 48S preinitiation complex) [direct assay: PMID 17242201]
- PRT1 (part of eukaryotic translation initiation factor 3 complex) [direct assay: PMID 9671501]
- PRT1 (part of multi-eIF complex) [direct assay: PMID 15838098]